Reaction: (9Z,12Z)-octadecadienoate (MNXM1108069) + H(+) (MNXM1) + Cholesterol (MNXM726123) = cholesteryl (9Z,12Z)-octadecadienoate (MNXM730826) + H2O (WATER)
Mass and charge balanced.

The same reaction in each source database:
- SABIO-RK: H2O + Cholesteryl linoleate = Cholesterol + Linoleate

Names: sterol esterase
EC numbers: 3.1.1.13 (sterol esterase)
Source identifiers: SABIO-RK 11927
MetaNetX MNXR130922
